ARID5B (Homo sapiens): relations recorded in Comparative Toxicogenomics Database
Gene-to-gene relations here were derived automatically, often by joining two papers through a shared chemical. They need not mean that one gene acts on the other.

ARID5B catalyses a step that precedes the step catalysed by ABCG2 [PMID 17032904, 24712521].
ARID5B changes the state of ALB [PMID 24712521, 27605418]; AR [PMID 24712521, 25752796]; AVP [PMID 3176582, 24712521]; CASP3 [PMID 18483502, 23836430, 24712521]; CASP7 [PMID 18483502, 24712521, 24967384]; CCL2 [PMID 24712521, 27605418]; CHEK1 [PMID 22484375, 24712521]; CREB1 [PMID 24712521, 25575725]; CXCL8 [PMID 19100307, 24712521, 27605418]; DHFR [PMID 24712521, 34953855]; E2F1 [PMID 22484375, 24712521]; IFNG [PMID 16321374, 24712521]; IL13 [PMID 24712521, 27605418]; IL1B [PMID 24444433, 24712521, 27605418]; IL2 [PMID 16321374, 24712521]; IL6 [PMID 16321374, 19727391, 24444433, 24712521, 27605418]; KAT2B [PMID 22484375, 24712521]; PARP1 [PMID 17286800, 24712521, 24967384, 30502384]; PGR [PMID 24712521, 25752796]; RB1 [PMID 22484375, 24712521]; SOD2 [PMID 24712521, 25575725]; TNF [PMID 16321374, 19727391, 24712521]; TNFRSF11B [PMID 15593184, 24712521].
ARID5B controls production of 7-Hydroxymethotrexate [PMID 24712521]; methotrexate [PMID 24712521].
ARID5B has its expression controlled by EGF [PMID 24758408]; NOG [PMID 27188386]; PIK3CA [PMID 20453058]; PPARA [PMID 19710929]; TGFB1 [PMID 30165855].
ARID5B has its state changed by AQP7 [PMID 11972053, 32406909]; AQP9 [PMID 11972053, 19341753, 32406909]; AS3MT [PMID 28537708, 32406909]; CTSL [PMID 23968587, 32406909]; GSTO1 [PMID 16930657, 32406909]; PNP [PMID 12928150, 19248796, 32406909]; SLCO1B1 [PMID 16479312, 32406909].
ARID5B is affected by 17beta-estradiol [PMID 22574217, 24758408, 30165855, 31614463, 32145629]; 2-methylcholine [PMID 21179406]; 4,4'-sulfonyldiphenol [PMID 31601247]; 8-Br-cAMP [PMID 22079614]; Arsenic [PMID 30746931, 32525701]; Arsenic Trioxide [PMID 27829220]; Delta(9)-tetrahydrocannabinol [PMID 29691375]; FR900359 [PMID 37730182]; Lactic Acid [PMID 30851411]; N(alpha)-methyl-L-tryptophan [PMID 31054353]; S-(1,2-dichlorovinyl)-L-cysteine [PMID 33725128]; Silver [PMID 26014281]; all-trans-retinoic acid [PMID 21934132]; arsenite(3-) [PMID 32406909]; atrazine [PMID 22378314]; benzo[a]pyrene [PMID 32234424]; benzo[a]pyrene diol epoxide I [PMID 26238291]; beta-naphthoflavone [PMID 32858204]; biochanin A [PMID 12111696]; bisphenol A [PMID 26063408, 29275510, 31601247, 32156529, 34947998]; butan-1-ol [PMID 29432896]; butyric acid [PMID 34581912]; cadmium atom [PMID 35301059]; celastrol [PMID 17010675]; cisplatin [PMID 27392435].
ARID5B is affected by copper(II) sulfate [PMID 19549813]; crocidolite asbestos [PMID 18687144]; dorsomorphin [PMID 27188386]; doxorubicin [PMID 29803840]; ethyl methanesulfonate [PMID 23649840]; folic acid [PMID 21867686]; formaldehyde [PMID 23649840]; fulvestrant [PMID 31601247]; gedunin [PMID 17010675]; gold molecular entity [PMID 34973136]; indometacin [PMID 16984733]; isobutanol [PMID 29432896]; leflunomide [PMID 28988120]; mercury dibromide [PMID 26272509, 27188386]; methyl methanesulfonate [PMID 23649840]; methylisothiazolinone [PMID 31629900]; panobinostat [PMID 26272509, 27188386]; pentanal [PMID 26079696]; phenylmercury acetate [PMID 26272509, 27188386]; pirinixic acid [PMID 19710929]; raloxifene hydrochloride [PMID 14699072]; silicon dioxide [PMID 25895662]; sodium arsenite [PMID 16014739, 28336213, 29301061]; sulforaphane [PMID 31838189]; tamoxifen [PMID 14699072, 20937368].
ARID5B is affected by trichostatin A [PMID 24935251, 26272509, 27188386]; triclosan [PMID 30510588]; tunicamycin [PMID 29453283]; valproic acid [PMID 17963808, 23179753, 24383497, 24935251, 25979313, 26272509 and 2 more]; vorinostat [PMID 26272509, 27188386].
ARID5B is in a complex with G3BP1.